BioModels MODEL2002110001: Thomson2009 – Unlimited multistability in multisite phosphorylation systems

Publication: PMID 19536158

This model describes a distributive, sequential system with n = 4, which is a simplified example of unlimited multistability in multisite phosphorylation systems. This method can be applied to systems with multiple substrates and enzymes. This model is described in the article: Unlimited multistability in multisite phosphorylation systems. Thomson, Matthew & Gunawardena, Jeremy. (2009). Nature. 460. 274-7. 10.1038/nature08102 (https://www.nature.com/articles/nature08102).
Antimony and Tellurium used.
Figure 2 of the reference publication has been reproduced. The code files are available on Github (https://github.com/SunnyXu/Unlimited_multistability). The simulation was performed using Spyder for Tellurium 3.7 (http://tellurium.analogmachine.org/).


Species
- E: initial 2800
- S0: initial 2000
- ES0
- S1: initial 0
- ES1
- S2: initial 0
- ES2
- S3: initial 0
- ES3
- S4: initial 8000
- F: initial 2800
- FS4
- FS3
- FS2
- FS1

Reactions
1. _J0: E + S0 <=> ES0
   rate = a_E_0 * E * S0 - b_E_0 * ES0
2. _J1: ES0 <=> E + S1
   rate = c_E_0_1 * ES0
3. _J2: E + S1 <=> ES1
   rate = a_E_1 * E * S1 - b_E_1 * ES1
4. _J3: ES1 <=> E + S2
   rate = c_E_1_2 * ES1
5. _J4: E + S2 <=> ES2
   rate = a_E_2 * E * S2 - b_E_2 * ES2
6. _J5: ES2 <=> E + S3
   rate = c_E_2_3 * ES2
7. _J6: E + S3 <=> ES3
   rate = a_E_3 * E * S3 - b_E_3 * ES3
8. _J7: ES3 <=> E + S4
   rate = c_E_3_4 * ES3
9. _J8: S4 + F <=> FS4
   rate = a_F_4 * S4 * F - b_F_4 * FS4
10. _J9: FS4 <=> S3 + F
   rate = c_F_4_3 * FS4
11. _J10: S3 + F <=> FS3
   rate = a_F_3 * S3 * F - b_F_3 * FS3
12. _J11: FS3 <=> S2 + F
   rate = c_F_3_2 * FS3
13. _J12: S2 + F <=> FS2
   rate = a_F_2 * S2 * F - b_F_2 * FS2
14. _J13: FS2 <=> S1 + F
   rate = c_F_2_1 * FS2
15. _J14: S1 + F <=> FS1
   rate = a_F_1 * S1 * F - b_F_1 * FS1
16. _J15: FS1 <=> S0 + F
   rate = c_F_1_0 * FS1

Parameters
a_E_0 = 0.00812; b_E_0 = 0.016; c_E_0_1 = 0.1; a_E_1 = 0.102; b_E_1 = 0.204; c_E_1_2 = 10; a_E_2 = 0.00812; b_E_2 = 0.016; c_E_2_3 = 0.1; a_E_3 = 0.102; b_E_3 = 0.204; c_E_3_4 = 10
a_F_4 = 0.00285; b_F_4 = 0.006; c_F_4_3 = 0.136; a_F_3 = 0.651; b_F_3 = 1.3; c_F_3_2 = 63.9; a_F_2 = 0.00264; b_F_2 = 0.005; c_F_2_1 = 0.017; a_F_1 = 0.112; b_F_1 = 0.224; c_F_1_0 = 11